LPS lipid A biosynthesis in Acinetobacter baumannii (strain AB307-0294)

Class: Bacterial outer membrane biogenesis

Member: UDP-3-O-acylglucosamine N-acyltransferase, gene lpxD (ABBFA_001479), UniProt B7H1U9, EC 2.3.1.191
  a UDP-3-O-[(3R)-3-hydroxyacyl]-alpha-D-glucosamine + a (3R)-hydroxyacyl-[ACP] = a UDP-2-N,3-O-bis[(3R)-3-hydroxyacyl]-alpha-D-glucosamine + holo-[ACP] + H(+) [RHEA:53836]
  Evidence for the pathway: by sequence model
